Organism: Mus musculus

Ligands in cell-cell communication lists:
- A0A0G2JF74: listed by OmniPath ligrecextra; PMID 22996336
- A0A338P7D0: listed by OmniPath ligrecextra; PMID 10845911
- Apob (Apolipoprotein B-100): listed by OmniPath ligrecextra; PMID 32196115
- C3 (Complement C3): listed by OmniPath ligrecextra; stimulation; PMID 4062888, 7679388, 26293614
- Ccn1 (CCN family member 1): listed by OmniPath ligrecextra; stimulation; PMID 12036876
- Ccn2 (CCN family member 2): listed by OmniPath ligrecextra; stimulation; PMID 12736251, 12036876
- Cd14 (Monocyte differentiation antigen CD14): listed by OmniPath ligrecextra; PMID 32196115, 11745332, 16189514
- Cd40lg (CD40 ligand): listed by OmniPath ligrecextra; PMID 24652469, 17372166
- F10 (Coagulation factor X): listed by OmniPath ligrecextra; PMID 2835359, 15350525
- Fga (Fibrinogen alpha chain): listed by OmniPath ligrecextra; stimulation; PMID 4062888, 11588042
- Fgb (Fibrinogen beta chain): listed by OmniPath ligrecextra; PMID 16601240
- Fgg (Fibrinogen gamma chain): listed by OmniPath ligrecextra; PMID 16601240
- Hp (Haptoglobin): listed by OmniPath ligrecextra; PMID 8786317, 11967116
- Icam1 (Intercellular adhesion molecule 1): listed by OmniPath ligrecextra; stimulation; PMID 20187292, 16189514, 4062888, 11279101, 7642561, 14507735, 12208882, 10352278, 16354667, 11353828
- Icam2 (Intercellular adhesion molecule 2): listed by OmniPath ligrecextra; stimulation; PMID 15023143, 11353828, 9786897, 16189514
- Icam4 (Intercellular adhesion molecule 4): listed by OmniPath ligrecextra; stimulation; PMID 10846180, 16985175, 16189514, 15355350
- Icam5 (Intercellular adhesion molecule 5): listed by OmniPath ligrecextra; stimulation; PMID 10741396, 8995416
- Jam3 (Junctional adhesion molecule C): listed by OmniPath ligrecextra; PMID 12208882
- Kng1 (Kininogen-1): listed by OmniPath ligrecextra; PMID 10845911
- Mmp9 (Matrix metalloproteinase-9): listed by OmniPath ligrecextra; PMID 32196115
- Plau (Urokinase-type plasminogen activator): listed by OmniPath ligrecextra; PMID 32196115
- Plg (Plasminogen): listed by OmniPath ligrecextra; PMID 32196115
- Q3UPN1: listed by OmniPath ligrecextra; stimulation; PMID 10438935
- Spon2 (Spondin-2): listed by OmniPath ligrecextra; PMID 32196115, 16105980, 30869196

Receptor: D3YYP8